Organism: Pseudomonas aeruginosa PAO1
Location: Unknown
General function: proteolysis
Specific function: metalloendopeptidase activity

Protein: conserved hypothetical protein (PA0277)